Pathway figure: Signaling to GCN4 via eIF2B
Paper: Discovery of Chemical Modulators of a Conserved Translational Control Pathway by Parallel Screening in Yeast. Nuzhat Motlekar, et al. Assay Drug Dev Technol. 2009 Oct;7(5):479-494. PMC2980340, F1

Caption: Signaling to GCN4 via eIF2B. (Left) In wild-type cells amino acids (aa) repress kinase Gcn2p, maintaining low eIF2 phosphorylation (eIF2αP) and active eIF2B. This represses GCN4 translation. (Middle) Starvation for one or more aa activates Gcn2p, inhibiting eIF2B and activating translation of GCN4 and transcription of its target genes. (Right) Mutations in eIF2B (eIF2BM) override this signaling pathway and activate GCN4 constitutively.
